kotanin biosynthesis (Aspergillus niger)
GO-CAM causal activity model. Organism: Aspergillus niger CBS 513.88.

Activities:
1. polyketide synthase activity, enabled by ktnS [PMID 22945023]
   acetyl-CoA + malonyl-CoA => 4,7-dihydroxy-5-methylcoumarin [PMID 22945023]
   part of: (+)-kotanin biosynthetic process [PMID 22945023]
2. O-methyltransferase activity, enabled by ktnB [PMID 22945023]
   4,7-dihydroxy-5-methylcoumarin => 7-demethylsiderin [PMID 22945023]
   part of: (+)-kotanin biosynthetic process [PMID 22945023]
3. monooxygenase activity, enabled by ktnC [PMID 22945023]
   output: orlandin [PMID 22945023]
   part of: (+)-kotanin biosynthetic process [PMID 22945023]
   small-molecule activator (+): 7-demethylsiderin
4. O-methyltransferase activity, enabled by protein [PMID 22945023]
   orlandin => demethylkotanin [PMID 22945023]
   part of: (+)-kotanin biosynthetic process [PMID 22945023]
5. O-methyltransferase activity, enabled by protein [PMID 22945023]
   demethylkotanin => (+)-kotanin [PMID 22945023]
   part of: (+)-kotanin biosynthetic process [PMID 22945023]

Gene products: ktnB, ktnC, ktnS